Pathway figure: Schematic representation of the differences between oxidative phosphorylation, anaerobic glycolysis, and aerobic glycolysis (Warburg effect) in animals and iron deficiency-induced metabolic responses in plant cells
Paper: Does a Similar Metabolic Reprogramming Occur in Fe-Deficient Plant Cells and Animal Tumor Cells?. Gianpiero Vigani. Front Plant Sci. 2012;3:47. PMC3355750, F1

Caption: Schematic representation of the differences between oxidative phosphorylation, anaerobic glycolysis, and aerobic glycolysis (Warburg effect) in animals and iron deficiency-induced metabolic responses in plant cells. In the presence of oxygen, normal cells (both animal and plant) first metabolize glucose to pyruvate via glycolysis and then completely oxidize most of that pyruvate in the mitochondria during oxidative phosphorylation (OXOPHOS). When oxygen is limiting, cells can redirect the pyruvate generated by glycolysis away from mitochondrial OXOPHOS by inducing a fermentative pathway (anaerobic glycolysis). The Warburg effect observed in cancer cells tend to convert most glucose to lactate regardless of whether oxygen is present or not (aerobic glycolysis). A similar Warburg effect could be observed also in Fe-deficient plant cell, in which the slowed OXOPHOS, because of the lack of Fe, determine the up-regulation of glycolysis–fermentative reactions. Since this metabolic switch occurred in the presence of oxygen, we can consider it as the induction of aerobic glycolysis. (The Figure is a adaptation/reinterpretation of Figure 2 reported in Vander Heiden et al., ).
